Pathway figure: Wnt/Beta-catenin signaling pathway is involved in vascular calcification
Paper: The role and mechanism of protein post‑translational modification in vascular calcification (Review). Dongyan Wang, et al. Exp Ther Med. 2024 Nov;28(5). PMC11411399, F2
Possible Homo sapiens genes, matched automatically to the figure's text: FZD1, FZD10, FZD2, FZD3, FZD4, FZD5, FZD6, FZD7, FZD8, FZD9, RPSA, LRP1, PTPRA, MVP, WNT1, WNT2, WNT2B, WNT3, WNT3A, WNT4, WNT6, WNT7A, WNT7B, WNT8A, WNT8B, WNT9A, WNT9B, WNT10A, WNT10B, WNT11, WNT16, WNT5A, WNT5B, AXIN1, AXIN2, APC, PROC, PQBP1, CTNNB1, HNF4A

Caption: Wnt/β-catenin signaling pathway is involved in vascular calcification. (A) In the absence of Wnt ligand, β-catenin is phosphorylated by GSK3 and destroyed, avoiding its translocation to the nucleus to trigger the vascular calcification. (B) If Wnt ligands bind to its LRP and Frizzled co-receptors, GSK3 is inactivated, β-catenin is stabilized in the cytoplasm and translocate into the nucleus which activates target genes promoting vascular calcification. LRP, low density lipoprotein-related receptor; GSK3, glycogen synthase kinase 3; APC, adenomatous polyposis coli; TCF, T cytokine enhancer factor; P, phosphorylation
